centromere
Organism: Homo sapiens
Source: Ramilowski location, location

Members (112):
- AHCTF1, AURKB, AURKC, BIRC5, BOD1, BUB1, BUB1B, BUB3, CBX5, CDCA8, CENPA, CENPB, CENPC, CENPE, CENPF, CENPH, CENPI, CENPK, CENPL, CENPM, CENPN, CENPO, CENPP, CENPQ, CENPS, CENPT, CENPU, CENPV, CENPW, CENPX, CHAMP1, CLASP1, CLASP2, CSNK1A1, CTCF, DAPK3, DAXX, DCTN3, DSN1, DYNC1I1, DYNC1LI1, DYNLT3, ERCC6L, HJURP, INCENP, ITGB3BP, KIF2B, KIF2C, KNL1, KNSTRN
- KNTC1, LRWD1, MAD1L1, MAD2L1, MIS12, MIS18A, MIS18BP1, NDC80, NDE1, NDEL1, NEK2, NSL1, NUDCD2, NUF2, NUP107, NUP133, NUP37, NUP43, NUP85, OIP5, PINX1, PLK1, PMF1, PPP1CC, PPP2CA, PPP2CB, PPP2R1A, PPP2R5A, PPP2R5C, RAD21, RANGAP1, RCC2, SEH1L, SEPTIN2, SEPTIN6, SEPTIN7, SGO1, SGO2, SKA1, SKA2, SKA3, SMC1A, SMC1B, SMC3, SPAG5, SPC24, SPC25, SPDL1, SS18L1, STAG1
- STAG2, STAG3, SUV39H1, SUV39H2, TEX14, TNKS, TP53BP1, TPR, ZNF330, ZW10, ZWILCH, ZWINT